Mir881 (MGI:MGI:3718572)
Organism: Mus musculus
Type: Gene Ontology causal activity model

Annotated activities:
- Mir881 acts causally upstream of or within cellular response to leukemia inhibitory factor [PMID 20439489]
- Mir881 acts causally upstream of or within female sex differentiation [PMID 23946534]